Pathway: CTP biosynthesis via de novo pathway
Organism: Listeria monocytogenes serovar 1/2a (strain ATCC BAA-679 / EGD-e)

Class: Pyrimidine metabolism

Sub-pathway: UDP from UMP (UMPK route)
Step 1 of 1: Uridylate kinase, gene pyrH (lmo1313), UniProt P65927, EC 2.7.4.22
  UMP + ATP = UDP + ADP [RHEA:24400]
  Regulation: Allosterically activated by GTP. Inhibited by UTP.
  Location: Cytoplasm
  Evidence for the pathway: by sequence model

Sub-pathway: CTP from UDP
Step 2 of 2: CTP synthase, gene pyrG (lmo2559), UniProt Q8Y495, EC 6.3.4.2
  UTP + L-glutamine + ATP + H2O = CTP + L-glutamate + ADP + phosphate + 2 H(+) [RHEA:26426]
  L-glutamine + H2O = L-glutamate + NH4(+) [RHEA:15889]
  UTP + NH4(+) + ATP = CTP + ADP + phosphate + 2 H(+) [RHEA:16597]
  Regulation: Allosterically activated by GTP, when glutamine is the substrate; GTP has no effect on the reaction when ammonia is the substrate. The allosteric effector GTP functions by stabilizing the protein conformation that binds the tetrahedral intermediate(s) formed during glutamine hydrolysis. Inhibited by the product CTP, via allosteric rather than competitive inhibition.
  Function: Catalyzes the ATP-dependent amination of UTP to CTP with either L-glutamine or ammonia as the source of nitrogen. Regulates intracellular CTP levels through interactions with the four ribonucleotide triphosphates.
  Evidence for the pathway: by sequence model
